Pentose-phosphate shunt 1 (Mouse)
GO-CAM causal activity model. Organism: Mus musculus.
Sourced from: gomodel:R-HSA-71336
Gene products: G6pd2, G6pdx, Pgd, Pgls, Rpe, Rpia, Taldo1, Tkt

Steps, upstream to downstream:
1. glucose-6-phosphate dehydrogenase activity, enabled by G6pd2 [PMID 9169132]
   D-glucopyranose 6-phosphate(2-) => NADPH(4-)
   occurs in: cytosol
   part of: pentose-phosphate shunt, oxidative branch (part of pentose-phosphate shunt (primary output beta-D-fructofuranose 6-phosphate(2-)))
   provides input for step 3 (Pgls 6-phosphogluconolactonase activity)
2. glucose-6-phosphate dehydrogenase activity, enabled by G6pdx [PMID 12466018, PMID 22829586]
   occurs in: cytosol [PMID 12466018, PMID 23029187]
   output: NADPH(4-)
   part of: pentose-phosphate shunt, oxidative branch (part of pentose-phosphate shunt (primary output beta-D-fructofuranose 6-phosphate(2-))) [PMID 12466018, PMID 22829586]; NADPH regeneration [PMID 21527585]
   provides input for step 3 (Pgls 6-phosphogluconolactonase activity)
3. 6-phosphogluconolactonase activity, enabled by Pgls [PMID 11457850]
   occurs in: cytosol
   part of: pentose-phosphate shunt, oxidative branch (part of pentose-phosphate shunt (primary output beta-D-fructofuranose 6-phosphate(2-))) [PMID 31586547]
   provides input for step 4 (Pgd phosphogluconate dehydrogenase (decarboxylating) activity)
4. phosphogluconate dehydrogenase (decarboxylating) activity, enabled by Pgd [PMID 12466018, PMID 5360673, PMID 7496990]
   occurs in: cytosol [PMID 5360673]
   output: NADPH(4-)
   part of: pentose-phosphate shunt, oxidative branch (part of pentose-phosphate shunt (primary output beta-D-fructofuranose 6-phosphate(2-))) [PMID 12466018, PMID 31586547, PMID 5360673, PMID 7496990]; NADPH regeneration [PMID 21527585]
   provides input for step 6 (Rpe D-ribulose-phosphate 3-epimerase activity); step 5 (Rpia ribose-5-phosphate isomerase activity)
5. ribose-5-phosphate isomerase activity, enabled by Rpia [PMID 5360673, PMID 7758956]
   occurs in: cytosol [PMID 5360673]
   part of: pentose-phosphate shunt (primary output beta-D-fructofuranose 6-phosphate(2-)) [PMID 5360673]
   provides input for step 7 (Tkt transketolase activity)
6. D-ribulose-phosphate 3-epimerase activity, enabled by Rpe [PMID 5360673]
   occurs in: cytosol [PMID 5360673]
   part of: pentose-phosphate shunt (primary output beta-D-fructofuranose 6-phosphate(2-)) [PMID 5360673]
   provides input for step 7 (Tkt transketolase activity); step 9 (Tkt transketolase activity)
7. transketolase activity, enabled by Tkt [PMID 5360673]
   occurs in: cytosol [PMID 5360673]
   part of: pentose-phosphate shunt (primary output beta-D-fructofuranose 6-phosphate(2-)) [PMID 5360673]
   provides input for step 8 (Taldo1 transaldolase activity)
8. transaldolase activity, enabled by Taldo1 [PMID 5360673]
   occurs in: cytosol [PMID 5360673]
   output: beta-D-fructofuranose 6-phosphate(2-)
   part of: pentose-phosphate shunt (primary output beta-D-fructofuranose 6-phosphate(2-)) [PMID 5360673]
   provides input for step 9 (Tkt transketolase activity)
9. transketolase activity, enabled by Tkt [PMID 5360673]
   occurs in: cytosol [PMID 5360673]
   output: beta-D-fructofuranose 6-phosphate(2-)
   part of: pentose-phosphate shunt (primary output beta-D-fructofuranose 6-phosphate(2-)) [PMID 5360673]